CCKBR: pathway-derived functional interactions
Reactome functional interaction network. Organism: Homo sapiens.

CCKBR is acted on by [catalysis, shared input] CYSLTR1, CYSLTR2.
CCKBR is acted on by [expression control] EGR1.
CCKBR is functionally linked, without direction, to [same complex, shared input] CCK, GAST, GNA11, GNA14, GNA15, GNAQ, GNB1, GNG2.